Organism: Salmonella paratyphi C (strain RKS4594)

Sub-pathway: 4-aminobutanal from putrescine (transaminase route)
Step 1 of 1: Putrescine aminotransferase, gene patA (SPC_3294), UniProt C0PYZ1, EC 2.6.1.82, 2.6.1.29
  an alkane-alpha,omega-diamine + 2-oxoglutarate => an omega-aminoaldehyde + L-glutamate [RHEA:18217]
  putrescine + 2-oxoglutarate => 1-pyrroline + L-glutamate + H2O [RHEA:12268]
  cadaverine + 2-oxoglutarate => 5-aminopentanal + L-glutamate [RHEA:61624]
  Cofactors: pyridoxal 5'-phosphate
  Function: Catalyzes the aminotransferase reaction from putrescine to 2-oxoglutarate, leading to glutamate and 4-aminobutanal, which spontaneously cyclizes to form 1-pyrroline. This is the first step in one of two pathways for putrescine degradation, where putrescine is converted into 4-aminobutanoate (gamma-aminobutyrate or GABA) via 4-aminobutanal. Also functions as a cadaverine transaminase in a a L-lysine degradation pathway to succinate that proceeds via cadaverine, glutarate and L-2-hydroxyglutarate.
  Evidence for the pathway: by sequence model

Sub-pathway: 4-aminobutanoate from 4-aminobutanal
Step 1 of 1: Gamma-aminobutyraldehyde dehydrogenase, gene patD (SPC_2138), UniProt C0Q4N4, EC 1.2.1.19, 1.2.1.-
  4-aminobutanal + NAD(+) + H2O => 4-aminobutanoate + NADH + 2 H(+) [RHEA:19105]
  5-aminopentanal + NAD(+) + H2O => 5-aminopentanoate + NADH + 2 H(+) [RHEA:61632]
  Function: Catalyzes the oxidation 4-aminobutanal (gamma-aminobutyraldehyde) to 4-aminobutanoate (gamma-aminobutyrate or GABA). This is the second step in one of two pathways for putrescine degradation, where putrescine is converted into 4-aminobutanoate via 4-aminobutanal. Also functions as a 5-aminopentanal dehydrogenase in a a L-lysine degradation pathway to succinate that proceeds via cadaverine, glutarate and L-2-hydroxyglutarate.
  Evidence for the pathway: by sequence model

Pathway: putrescine degradation (amine and polyamine degradation) in Salmonella paratyphi C (strain RKS4594).
